# hsa-miR-15a-5p

Organism: Homo sapiens
Source: DIANA-TarBase

Experimentally supported targets (401):
NOL4L, CDV3, SLC38A9, CEMIP2, U2SURP, BCL2L12, USP42, HYCC2, KLF5, DNAJA1, RTN4, TMEM43, LTBP1, CCNA2, MNT, MACF1, KIF21A, DDB1, SVIP, RC3H2, CDC42SE2, LARGE2, DNM1, NIN, NAV1,
PIGB, JMJD1C, CNOT4, PURA, PABPC4, ANAPC13, ZNF181, CCND2, DNAJC24, EIF4A2, CDCA4, ADORA2B, MYO19, POLR2D, SLIT2, LRRK1, SLC71A1, SPPL2B, ZCCHC2, CCND1, RELCH, PDIA6, SLC61A1, ARPP19, TLE4,
ANXA4, UBE3A, CNBP, HTT, HSPA9, IPO9, SOCS6, REV3L, FOXK1, ARMC1, FNBP4, RECK, NBPF1, SHISA5, UBLCP1, UVSSA, XPO1, GFPT1, MAP4, FSTL1, ZSWIM6, LAMC2, UBE4B, PPP4R3A, IPO7,
POLR2B, NUCKS1, BAZ2A, DMXL2, AGO4, CD300A, DYRK1B, SMARCA4, MIDEAS, TXLNA, N4BP1, PTPRF, SIK3, TLK1, SRPRA, PSKH1, CALM1, RBL1, BCL2, WEE1, BLVRB, PUM2, DDX46, CTSA, CLCN3,
DSE, IGF1R, KPNB1, LATS1, ACP2, RHBDD1, EIF2S3, KPNA6, UBR4, SOBP, ARHGEF18, DCBLD2, PAM, KATNAL1, ANKRD17, FBXW7, RAB14, RNF213, ARMCX1, TSC22D2, HMGCS1, PRR3, RDH11, ASH1L, PSD,
ATP13A3, IFT74, CCT4, FNDC3A, METTL9, NR3C1, NUFIP2, LMAN1, PDCD4, CREBRF, TOGARAM2, SMTN, FOSL2, RPS25, SP1, PKM, PTPN3, EIF5A, ATXN7L3, ZCCHC3, TIGAR, ZFHX3, KMT2D, MAPK8, GOLT1B,
ZMAT3, PARP16, NFE2L1, HIPK2, PRRC1, NARF, TRRAP, UBA6, KCNN4, WNT9A, PPP2R1B, SLC1A5, MYO1G, HSD17B4, HAPSTR1, REEP5, PSAT1, PINK1, DUSP2, BDKRB2, CACUL1, PPP2R5C, VTCN1, FLVCR2, TMTC3,
NSRP1, QKI, CXCL5, TRIM44, ABCB1, CRKL, SCAMP2, OTUD4, HNRNPDL, CD2AP, TRIM35, HINT1, RARS1, YAP1, RRM2B, SGPP2, ANKRD36, MAN1A1, ODC1, GNA13, SKI, ARID5B, NHLRC2, GBF1, PPT1,
BLTP2, CD164, MIDN, TRIP11, HMGA1, IRF2, WIPI2, PDGFC, ATP2A2, ARCN1, RNF138, ENAH, CIRBP, ZBED5, ADIPOR1, VCP, ABI2, ATP5MC3, ARMCX2, LRRC41, ERLIN2, ELMO2, MME, VPS13A, KARS1,
SMURF2, PIK3CA, VAMP7, DNAJB4, VDAC3, TBL3, MAT2A, CDC42, XPO7, VEGFA, TCP1, LATS2, BACH1, TBL1XR1, EMC4, ORMDL3, ECHDC1, SMC3, SLC25A3, JKAMP, EID1, ELL2, CELF1, PLEKHM2, UBE2QL1,
SLC30A8, PLEKHA1, NUDCD1, NAPG, IFT70B, CLPX, BTG2, TAPT1, TEX261, TFCP2, FBXO3, NECTIN1, MAGED1, LARP4, FRK, SLC39A14, HLA-DQA1, ABHD17B, ARL8B, TBP, KIFAP3, WSB1, HEATR1, IPO8, SLC15A4,
PAG1, SECISBP2L, PGRMC1, CCNC, SMAD2, DESI1, KIAA1549L, RSBN1, HIVEP2, SEMA4C, MAFK, AKT3, CREBBP, PRKAR1A, HPS3, TFG, ALG9, PNPLA6, PPP1R18, BECN1, TTK, ANKRD12, LDAF1, PPP4R3B, ITPR2,
CALR, PRRC2C, IKBKB, NUP210, ARRDC4, KCTD10, SMAD7, TRAM1, NF1, RGS5, H2AC12, GLCE, MYO5B, PLAA, TRIM33, HDHD2, AKAP11, TNRC6A, PPIG, ATG9A, SLC6A5, PALM2AKAP2, ST8SIA3, ACSL4, TSPAN3,
LMO7, DST, MOSPD2, CAPRIN1, RRAGA, DNM1L, UNC13A, ARL2, GRB2, RASA1, FGD4, STK38, CD151, SEC23A, CDK6, MBNL2, ISYNA1, CLASP1, DHX15, LRRC47, BCAP29, UBE2T, PRKAR2A, FGF2, CCNE1,
RTCB, CRYBG1, FRS2, ABCF2, STARD13, CNN3, CNKSR3, RRAS2, SNRK, SGK1, PDE4DIP, ZC3H11A, FBN2, CNOT1, SH3D19, RPS6KA3, CTDSP2, RACGAP1, ZNF281, TUBA1A, PI4K2B, ABL2, ATP2B1, SACM1L, LARP4B,
KIF5B, PAFAH1B1, SEPTIN2, SOX5, NLRP1, RBM26, ABCC10, VPS13B, SLC18A2, CAB39, CACNA2D1, PHLDA3, WTAP, CPEB2, TSLIG3A, MRPL1, PAFAH1B2, KRT18, MYADM, GPBP1L1, ZFYVE1, UBR3, METTL4, MIB1, OGFOD1,
ZW10
